A drug

[Properties]
  Formula: C10H16N2O8. xCr

[Efficacy]
  Diagnostic aid (renal function determination), Radioactive agent

This drug is Chromium Cr 51 Edetate (USP).
KEGG drug D06891

[Classification]
  Anatomical Therapeutic Chemical (ATC) classification > V VARIOUS > V09 DIAGNOSTIC RADIOPHARMACEUTICALS > V09C RENAL SYSTEM > V09CX Other renal system diagnostic radiopharmaceuticals > V09CX04 Chromium (51Cr) edetate

[Comment]
  ATC code: V09CX04

[Cross-references]
  CAS: 27849-89-4
  PubChem: 49661791
  LigandBox: D06891
